EC 1.1.1.188: prostaglandin-F synthase (BRENDA) (part 5 of 5)
Reaction: (5Z,13E)-(15S)-9alpha,11alpha,15-trihydroxyprosta-5,13-dienoate + NADP+ = (5Z,13E)-(15S)-9alpha,15-dihydroxy-11-oxoprosta-5,13-dienoate + NADPH + H+

Protein in Felis catus: PGFS (E2IGW3) [Siemieniuch 2013]
Natural substrates and products in Felis catus: prostaglandin H2 + NADP+ -> prostaglandin F2alpha + NADPH + H+ [Siemieniuch 2013]
Cofactors in Felis catus: NADP+ [Siemieniuch 2013]
Function in Felis catus: metabolism (the prostaglandin H2 (PGH2) is the common precursor of prostaglandin F2alpha (PGF2alphha) and prostaglandin E2 (PGE2). PGH2 is converted into one of the active prostaglandins by a specific terminal synthase, such as PGE2 synthase (PGES), which is responsible for PGE2 production or 9,11-endoperoxidase reductase, which has PGF2alpha synthase (PGFS) activity) [Siemieniuch 2013]
Expression in Felis catus: treatment with estradiol and/or progesterone affects neither PGF2alpha secretion nor enzyme PGFS expression at any phase after 12 h of culture, while related enzymes PG-endoperoxide synthase (PTGS2) and PGE2 synthase (PGES) are both upregulated by estradiol and progesterone during pseudopregnancy [Siemieniuch 2013]; up-regulated (expression is significantly up-regulated by oestradiol plus progesterone at oestrus and the mid phase of pseudopregnancy and is also up-regulated by a single treatment with progesterone at late pseudopregnancy. Simultaneous incubation with oestradiol and progesterone up-regulates prostaglandin-endoperoxide synthase PTGS2 gene expression at oestrus and mid-luteal phase. Treatment with oestradiol and /or progesterone affects neither prostaglandin F2alpha secretion nor prostaglandin F2alpha synthase expression at any phase after 12 h of culture) [Siemieniuch 2013]
Source tissue in Felis catus: uterine endometrium (at oestrus and mid and late phases of pseudopregnancy) [Siemieniuch 2013]
Cloning in Felis catus: gene PGFS, DNA and amino acid sequence determination and analysis [Siemieniuch 2013]
Names used in Felis catus: 9,11-endoperoxidase reductase [Siemieniuch 2013]; PGF2alpha synthase [Siemieniuch 2013]; PGFS [Siemieniuch 2013]; prostaglandin F2alpha synthase [Siemieniuch 2013]

Protein in Leishmania major: P100/11E (P22045) [Moen 2015]
Natural substrates and products in Leishmania major: (5Z,13E)-(15S)-9alpha,11alpha,15-trihydroxyprosta-5,13-dienoate + NADP+ -> (5Z,13E)-(15S)-9alpha,15-dihydroxy-11-oxoprosta-5,13-dienoate + NADPH + H+ [Moen 2015]
Cofactors in Leishmania major: NADP+ (enzyme PGF is specific for NADP+. Structures of PGF with and without NADP+ and structural differences between the bound and the unbound state of the enzyme with regard to its cofactor) [Moen 2015]
Function in Leishmania major: metabolism (enzyme PGF is involved in essential lipid metabolism pathways) [Moen 2015]; a loop with residues 201-205 (disordered) in LemaA.00019.a.B1 shows significant movement between the apoenzyme and holoenzyme. The Leishmania major loop becomes ordered and a key interaction with one of the phosphates of NADP at Gln202 is likely to stabilize this region [Moen 2015]
Crystal structure in Leishmania major: purified recombinant apoenzyme or enzyme with bound cofactor NADPH, mixing of 20 mg/ml protein in 25 mM Tris, pH 8.0, 200 mM NaCl, 1% v/v glycerol, 1 mM TCEP with the reservoir solution containing 0.1 M sodium citrate pH 5.50, 20% PEG 3000 200 mM magnesium chloride, 100 mM Tris, pH 7.0, 10% PEG 8000 for apo- and complexed enzyme, 16°C, 2-4 weeks, X-ray diffraction structure determination and analysis at 1.8 A and 1.6 A resolution, respectively, molecular replacement [Moen 2015]
Cloning in Leishmania major: gene P100/11E, recombinant expression of N-terminally His6-tagged enzyme in Escherichia coli strain BL21(DE3) [Moen 2015]
Purification in Leishmania major: recombinant N-terminally His6-tagged enzyme from Escherichia coli strain BL21(DE3) by nickel affinity chromatography and gel filtration followed by a polyether sulfon concentration [Moen 2015]
Names used in Leishmania major: LemaA.00019.a.B1 [Moen 2015]; P100/11E [Moen 2015]; PGF [Moen 2015]; prostaglandin F synthase [Moen 2015]

Protein in Leishmania braziliensis: A0A3P3ZE14 [Alves-Ferreira 2020]
Function in Leishmania braziliensis: physiological function (overexpression of PGF2S leads to an increase of infectivity in vitro) [Alves-Ferreira 2020]
Expression in Leishmania braziliensis: PGF2S is constitutively expressed throughout promastigote development [Alves-Ferreira 2020]
Localisation in Leishmania braziliensis: cytoplasm (enriched in the secretory site of the parasite cell body, the flagellar pocket) [Alves-Ferreira 2020]; flagellar pocket [Alves-Ferreira 2020]
Source tissue in Leishmania braziliensis: promastigote (promastigotes synthesize prostaglandin F2alpha in the presence of arachidonic acid, with peak production in the stationary growth phase under heat stress) [Alves-Ferreira 2020]
Names used in Leishmania braziliensis: LBRM2904_31.2170 [Alves-Ferreira 2020]; PGF2S [Alves-Ferreira 2020]

Protein in Macaca fascicularis: AKR1C3 [Dozier 2008]
Activators (+) in Macaca fascicularis: Gonadotropin (prostaglandin F synthase mRNA and protein levels are low before treatment with gonadotropin and peak 24-36 h after gonadotropin administration to granulosa cells) [Dozier 2008]
Source tissue in Macaca fascicularis: granulosa cell (both activities of enzymes AKR1C1/AKR1C2 and AKR1C3 are present in the periovuatory granulosa cell. Prostaglandin F synthase mRNA and protein levels are low before treatment with gonadotropin and peak 24-36 h after gonadotropin administration) [Dozier 2008]; ovarian follicle [Dozier 2008]; ovary [Dozier 2008]

Protein in Trypanosoma cruzi CL Brener: Tc00.1047053511287.49 (Q4DJ07) [Moen 2015]; Tc00.1047053508461.80 (Q4E4V7) [Garcia-Huertas 2017]
Natural substrates and products in Trypanosoma cruzi CL Brener: (5Z,13E)-(15S)-9alpha,11alpha,15-trihydroxyprosta-5,13-dienoate + NADP+ -> (5Z,13E)-(15S)-9alpha,15-dihydroxy-11-oxoprosta-5,13-dienoate + NADPH + H+ [Moen 2015]

Protein in Rana temporaria: the result of amino acid analysis and sequence comparison suggest that epsilon-crystallin of the lens and prostaglandin F synthase are identical enzymes [Watanabe 1988b]
Source tissue in Rana temporaria: lens [Watanabe 1988b]

Protein in Homo sapiens AKR1C3: AKR1C3 (P42330) (AKR1C3) [Dozier 2008]

Protein in Macaca fascicularis AKR1C3: AKR1C3 [Dozier 2008]

Protein in Sus scrofa Large White x Polish Landrace: studied in [Grzesiak 2017]

Protein in Trypanosoma cruzi Dm28c: V5BT91 [Diaz-Viraque 2018]

Protein in Leishmania braziliensis MHOM/BR/75/M2904: A0A3P3ZE14 [Alves-Ferreira 2020]

References:
[Watanabe 1988b] Watanabe, K.; Fujii, Y.; Nakayama, K.; Ohkubo, H.; Karamitsu, S.; Kagamiyama, H.; Nakanishi, S.; Hayaishi, O. Structural similarity of bovine lung prostaglandin F synthase to lens epsilon-crystallin of the European common frog (1988), Proc. Natl. Acad. Sci. USA, 85, 11-15.
[Dozier 2008] Dozier, B.L.; Watanabe, K.; Duffy, D.M. Two pathways for prostaglandin F2 alpha synthesis by the primate periovulatory follicle (2008), Reproduction, 136, 53-63.
[Siemieniuch 2013] Siemieniuch, M.J.; Jursza, E.; Kowalewski, M.P.; Majewska, M.; Skarzynski, D.J. Prostaglandin endoperoxide synthase 2 (PTGS2) and prostaglandins F2alpha and E2 synthases (PGFS and PGES) expression and prostaglandin F2alpha and E2 secretion following oestrogen and/or progesterone stimulation of the feline endometrium (2013), Reprod. Domest. Anim., 48, 72-78.
[Moen 2015] Moen, S.O.; Fairman, J.W.; Barnes, S.R.; Sullivan, A.; Nakazawa-Hewitt, S.; Van Voorhis, W.C.; Staker, B.L.; Lorimer, D.D.; Myler, P.J.; Edwards, T.E. Structures of prostaglandin F synthase from the protozoa Leishmania major and Trypanosoma cruzi with NADP (2015), Acta Crystallogr. Sect. F, 71, 609-614.
[Grzesiak 2017] Grzesiak, M.; Knapczyk-Stwora, K.; Slomczynska, M. The impact of flutamide on prostaglandin F2alpha synthase and prostaglandin F2alpha receptor expression, and prostaglandin F2alpha concentration in the porcine corpus luteum of pregnancy (2017), Domest. Anim. Endocrinol., 59, 81-89.
[Diaz-Viraque 2018] Diaz-Viraque, F.; Chiribao, M.L.; Trochine, A.; Gonzalez-Herrera, F.; Castillo, C.; Liempi, A.; Kemmerling, U.; Maya, J.D.; Robello, C. Old yellow enzyme from Trypanosoma cruzi exhibits in vivo prostaglandin F2alpha synthase activity and has a key role in parasite infection and drug susceptibility (2018), Front. Immunol., 9, 456 .
[Alves-Ferreira 2020] Alves-Ferreira, E.V.C.; Ferreira, T.R.; Walrad, P.; Kaye, P.M.; Cruz, A.K. Leishmania braziliensis prostaglandin F2alpha synthase impacts host infection (2020), Parasit. Vectors, 13, 009 .
[Garcia-Huertas 2017] Garcia-Huertas, P.; Mejia-Jaramillo, A.M.; Machado, C.R.; Guimaraes, A.C.; Triana-Chavez, O. Prostaglandin F2alpha synthase in Trypanosoma cruzi plays critical roles in oxidative stress and susceptibility to benznidazole (2017), R. Soc. Open Sci., 4, 170773 .